abh
Bacillus subtilis 168, DBTBS 4.1

Genes
Genes Synonyms Direction Genome position Function COG ID
abh yzaA, ylxT + 1517865..1518143 COG2002K

Operon evidence: Genome analysis
Reference: LeDeaux JR & Grossman AD (1995)

Promoters

Binding factor Regulation Location Absolute position Binding seq.(cis-element) Experimental evidence
SigW Promoter -36:+6 1517766..1517807 CGGGAAACTTTTTCAAAGTTTCATTCGTCTACGATATATTGA Huang X & Helmann JD (1998): PE
Huang X, et al. (1998): RO
SigX Promoter -40:+2 1517766..1517807 CGGGAAACTTTTTCAAAGTTTCATTCGTCTACGATATATTGA Huang X & Helmann JD (1998): PE RG
Huang X, et al. (1998): RO

Terminator

Terminator sequence Absolute position Position from stop codon Free energy [kcal/mol] Downstream of
AAAAAGGCGGAGTGATATCATCTCCGCCTTTTTTGCGTGCCAA
     >>>>>>>>>    <<<<<<<<<<
1518159..1518181
16..38
-15.2
abh
